D-sorbitol biosynthesis in Zymomonas mobilis subsp. mobilis (strain ATCC 31821 / ZM4 / CP4)

Class: Carbohydrate metabolism

Sub-pathway: D-sorbitol from D-fructose and D-glucose
Step 1 of 1: Glucose--fructose oxidoreductase, gene gfo (ZMO0689), UniProt Q07982, EC 1.1.99.28
  D-fructose + D-glucose = D-glucono-1,5-lactone + D-sorbitol [RHEA:20637]
  Cofactors: NADP(+)
  Location: Periplasm
